Level of organisation: Molecular
Cell type: mesenchymal cell
Component: process regulation of receptor activity (GO:0010469), object smoothened (PR:000015288), action decreased
Downstream events: Increase, Orofacial clefting; Decrease, Smoothend relocation and activation
Taxa (evidence): Vertebrates, Invertebrates
Life stages: Embryo (high), All life stages (high)
Sex: Unspecific

Name: Antagonism, Smoothened receptor
Key event 2027, AOP-Wiki

Part of:
- Antagonism of Smoothened receptor leading to orofacial clefting (AOP 460, as molecular initiating event)

How it works:
The Smoothened (SMO) receptor is Class F G protein coupled receptor involved in signal transduction of the Sonic Hedgehog (SHH) pathway. It includes distinct functional groups including ligand binding pockets, cysteine rich domain (CRD), transmembrane helix (TM), extracellular loop (ECL), intracellular loop (ICL), and a carboxyl-terminal tail (C-term tail) (Arensdorf, Marada et al. 2016). SMO signaling is dependent upon its relocation to a subcellular location. This occurs in the plasma membrane for flies (Denef, Neubüser et al. 2000) and the primary cilium (PC) in vertebrates (Huangfu and Anderson 2005).
In the absence of Hedgehog (HH) ligand, the Patched (PTCH) receptor suppresses the activation of SMO. When HH ligand binds to PTCH, suppression on SMO is released and SMO is able to relocate, accumulate, and signal to intracellular effectors (Denef, Neubüser et al. 2000). This signaling to effectors results in the activation of the GLI transcription factors and the subsequent induction of HH target gene expression(Alexandre, Jacinto et al. 1996, Von Ohlen and Hooper 1997). The exact mechanism through which PTCH and SMO interact is not known.
An endogenous ligand for SMO has not been discovered although evidence for one exists and that PTCH controls SMO by controlling its’ availability or accessibility. To support this, it has been shown that PTCH and SMO do not physically interact (Chen and Struhl 1998). PTCH acts catalytically with SMO with one PTCH receptor capable of controlling many (~50) SMO receptors (Taipale, Cooper et al. 2002). Since PTCH includes a sterol sensing domain and shares characteristics of ancient bacterial transporters, a model of PTCH functioning by pumping a sterol-like MSO regulator has been proposed (Mukhopadhyay and Rohatgi 2014). SMO is constitutively active in the absence of PTCH suggesting that the elusive molecule is an agonist (Rohatgi and Scott 2007). Conversely, the discovery that oxysterols bind to the CRD binding domain acting as positive modulators suggest that the molecule could be an agonist with PTCH functioning to sequester away or limit cellular concentration (Corcoran and Scott 2006, Nachtergaele, Mydock et al. 2012)
The activity of SMO is controlled by ligand binding (Kobilka 2007). Two separate binding pockets, one in the groove of the extracellular CRD and the other in the helices of the TMD have been identified (Nachtergaele, Mydock et al. 2012, Rana, Carroll et al. 2013, Wang, Wu et al. 2013, Byrne, Sircar et al. 2016, Huang, Zheng et al. 2018). These two binding pockets have been shown to interact in an allosteric manner (Nachtergaele, Mydock et al. 2012). The binding pocket in the helices of the TMD binds several SMO agonists including SAG as well as antagonists Vismodegib and Sonidegib. The CRD binding pocket binds cholesterol and its’ oxidized derivates (Byrne, Luchetti et al. 2018). The antagonist cyclopamine binds to the TMD binding pocket and inhibits SHH signal transduction. However, in mSMO carrying the mutations D477G/E552K that disable the TMD binding pocket, cyclopamine binds to the CRD pocket and activates the pathway (Huang, Nedelcu et al. 2016). To date several oxysterols including 20(S)-hydroxylcholesterol, 22(S)-hydroxylcholesterol, 7-keto-25-hydroxylcholesterol and 7-keto-27-hydroxylcholesterol have been identified as activators of SMO (Dwyer, Sever et al. 2007, Nachtergaele, Mydock et al. 2012, Myers, Sever et al. 2013). A binding site for 24(S),25-epoxycholesterol has been identified in the TMD pocket using cryo-EM of SMO in complex with 24(S),25-epoxycholesterol (Qi, Liu et al. 2019).

How it is measured or detected:
Verification of binding and affinity for SMO can be measured using fluorescence binding assays and photoaffinity labeling respectively (Chen, Taipale et al. 2002).

Taxonomic applicability:
- Sex- SMO is present in both male and females and differences in activation or antagonism between sex have not been demonstrated.
- Life stages- The Hedgehog pathway is a major pathway in embryonic development. While the pathway is largely inactive following development, aberrant activation of SHH signaling is known to cause cancer (Dahmane, Lee et al. 1997, Kimura, Stephen et al. 2005). For these reasons all stages of life are of relevance.
- Taxonomic- SMO is conserved in both vertebrates and invertebrates. SMO signaling is dependent upon its relocation to a subcellular location. This occurs in the plasma membrane for flies (Denef, Neubüser et al. 2000) and the primary cilium (PC) in vertebrates (Huangfu and Anderson 2005).

References:
Alexandre, C., A. Jacinto and P. W. Ingham (1996). "Transcriptional activation of hedgehog target genes in Drosophila is mediated directly by the cubitus interruptus protein, a member of the GLI family of zinc finger DNA-binding proteins." Genes Dev 10(16): 2003-2013.
Arensdorf, A. M., S. Marada and S. K. Ogden (2016). "Smoothened Regulation: A Tale of Two Signals." Trends Pharmacol Sci 37(1): 62-72.
Byrne, E. F. X., G. Luchetti, R. Rohatgi and C. Siebold (2018). "Multiple ligand binding sites regulate the Hedgehog signal transducer Smoothened in vertebrates." Current Opinion in Cell Biology 51: 81-88.
Byrne, E. F. X., R. Sircar, P. S. Miller, G. Hedger, G. Luchetti, S. Nachtergaele, M. D. Tully, L. Mydock-McGrane, D. F. Covey, R. P. Rambo, M. S. P. Sansom, S. Newstead, R. Rohatgi and C. Siebold (2016). "Structural basis of Smoothened regulation by its extracellular domains." Nature 535(7613): 517-522.
Chen, J. K., J. Taipale, M. K. Cooper and P. A. Beachy (2002). "Inhibition of Hedgehog signaling by direct binding of cyclopamine to Smoothened." Genes Dev 16(21): 2743-2748.
Chen, J. K., J. Taipale, K. E. Young, T. Maiti and P. A. Beachy (2002). "Small molecule modulation of Smoothened activity." Proc Natl Acad Sci U S A 99(22): 14071-14076.
Chen, Y. and G. Struhl (1998). "In vivo evidence that Patched and Smoothened constitute distinct binding and transducing components of a Hedgehog receptor complex." Development 125(24): 4943-4948.
Corcoran, R. B. and M. P. Scott (2006). "Oxysterols stimulate Sonic hedgehog signal transduction and proliferation of medulloblastoma cells." Proc Natl Acad Sci U S A 103(22): 8408-8413.
Dahmane, N., J. Lee, P. Robins, P. Heller and A. Ruiz i Altaba (1997). "Activation of the transcription factor Gli1 and the Sonic hedgehog signalling pathway in skin tumours." Nature 389(6653): 876-881.
Denef, N., D. Neubüser, L. Perez and S. M. Cohen (2000). "Hedgehog induces opposite changes in turnover and subcellular localization of patched and smoothened." Cell 102(4): 521-531.
Dwyer, J. R., N. Sever, M. Carlson, S. F. Nelson, P. A. Beachy and F. Parhami (2007). "Oxysterols are novel activators of the hedgehog signaling pathway in pluripotent mesenchymal cells." J Biol Chem 282(12): 8959-8968.
Heyne, G. W., C. G. Melberg, P. Doroodchi, K. F. Parins, H. W. Kietzman, J. L. Everson, L. J. Ansen-Wilson and R. J. Lipinski (2015). "Definition of critical periods for Hedgehog pathway antagonist-induced holoprosencephaly, cleft lip, and cleft palate." PLoS One 10(3): e0120517.
Huang, P., D. Nedelcu, M. Watanabe, C. Jao, Y. Kim, J. Liu and A. Salic (2016). "Cellular Cholesterol Directly Activates Smoothened in Hedgehog Signaling." Cell 166(5): 1176-1187.e1114.
Huang, P., S. Zheng, B. M. Wierbowski, Y. Kim, D. Nedelcu, L. Aravena, J. Liu, A. C. Kruse and A. Salic (2018). "Structural Basis of Smoothened Activation in Hedgehog Signaling." Cell 174(2): 312-324.e316.
Huangfu, D. and K. V. Anderson (2005). "Cilia and Hedgehog responsiveness in the mouse." Proc Natl Acad Sci U S A 102(32): 11325-11330.
Incardona, J. P., W. Gaffield, R. P. Kapur and H. Roelink (1998). "The teratogenic Veratrum alkaloid cyclopamine inhibits sonic hedgehog signal transduction." Development 125(18): 3553-3562.
Kimura, H., D. Stephen, A. Joyner and T. Curran (2005). "Gli1 is important for medulloblastoma formation in Ptc1+/- mice." Oncogene 24(25): 4026-4036.
Kobilka, B. K. (2007). "G protein coupled receptor structure and activation." Biochimica et Biophysica Acta (BBA) - Biomembranes 1768(4): 794-807.
Lou, H., H. Li, A. R. Huehn, N. I. Tarasova, B. Saleh, S. K. Anderson and M. Dean (2020). "Genetic and Epigenetic Regulation of the Smoothened Gene (SMO) in Cancer Cells." Cancers (Basel) 12(8).
Meiss, F., H. Andrlová and R. Zeiser (2018). "Vismodegib." Recent Results Cancer Res 211: 125-139.
Mukhopadhyay, S. and R. Rohatgi (2014). "G-protein-coupled receptors, Hedgehog signaling and primary cilia." Semin Cell Dev Biol 33: 63-72.
Myers, Benjamin R., N. Sever, Yong C. Chong, J. Kim, Jitendra D. Belani, S. Rychnovsky, J. F. Bazan and Philip A. Beachy (2013). "Hedgehog Pathway Modulation by Multiple Lipid Binding Sites on the Smoothened Effector of Signal Response." Developmental Cell 26(4): 346-357.
Nachtergaele, S., L. K. Mydock, K. Krishnan, J. Rammohan, P. H. Schlesinger, D. F. Covey and R. Rohatgi (2012). "Oxysterols are allosteric activators of the oncoprotein Smoothened." Nature Chemical Biology 8(2): 211-220.
Nachtergaele, S., L. K. Mydock, K. Krishnan, J. Rammohan, P. H. Schlesinger, D. F. Covey and R. Rohatgi (2012). "Oxysterols are allosteric activators of the oncoprotein Smoothened." Nat Chem Biol 8(2): 211-220.
Qi, X., H. Liu, B. Thompson, J. McDonald, C. Zhang and X. Li (2019). "Cryo-EM structure of oxysterol-bound human Smoothened coupled to a heterotrimeric Gi." Nature 571(7764): 279-283.
Rana, R., C. E. Carroll, H.-J. Lee, J. Bao, S. Marada, C. R. R. Grace, C. D. Guibao, S. K. Ogden and J. J. Zheng (2013). "Structural insights into the role of the Smoothened cysteine-rich domain in Hedgehog signalling." Nature Communications 4(1): 2965.
Rohatgi, R. and M. P. Scott (2007). "Patching the gaps in Hedgehog signalling." Nat Cell Biol 9(9): 1005-1009.
Sharpe, H. J., W. Wang, R. N. Hannoush and F. J. de Sauvage (2015). "Regulation of the oncoprotein Smoothened by small molecules." Nat Chem Biol 11(4): 246-255.
Sinha, S. and J. K. Chen (2006). "Purmorphamine activates the Hedgehog pathway by targeting Smoothened." Nat Chem Biol 2(1): 29-30.
Taipale, J., M. K. Cooper, T. Maiti and P. A. Beachy (2002). "Patched acts catalytically to suppress the activity of Smoothened." Nature 418(6900): 892-896.
Von Ohlen, T. and J. E. Hooper (1997). "Hedgehog signaling regulates transcription through Gli/Ci binding sites in the wingless enhancer." Mech Dev 68(1-2): 149-156.
Wang, C., H. Wu, T. Evron, E. Vardy, G. W. Han, X. P. Huang, S. J. Hufeisen, T. J. Mangano, D. J. Urban, V. Katritch, V. Cherezov, M. G. Caron, B. L. Roth and R. C. Stevens (2014). "Structural basis for Smoothened receptor modulation and chemoresistance to anticancer drugs." Nat Commun 5: 4355.
Wang, C., H. Wu, V. Katritch, G. W. Han, X. P. Huang, W. Liu, F. Y. Siu, B. L. Roth, V. Cherezov and R. C. Stevens (2013). "Structure of the human smoothened receptor bound to an antitumour agent." Nature 497(7449): 338-343.